Immunomodulatory mechanisms of OMVs
Outer membrane vesicles: Versatile nanocarriers for therapeutic delivery and immune modulation. Jinlong Yang, et al. Acta Pharm Sin B. 2026 Apr;16(4). PMC13104651, F6

The immunomodulatory mechanisms of OMVs. (A) PAMPs on the OMV surface are recognized by TLRs and NLRs. (B) TLRs and their corresponding PAMPs activated pathways, key transcription factors, and induced immune factors. (C) The bridge that OMVs have constructed between innate and adaptive immunities. It mainly involves APCs maturation, pathway activation, and immune cell activation. Schematics in A, C were created with BioRender.com

Candidate Homo sapiens genes, from OCR of the figure and alias matching: MYD88, IRF3, IRF7, CD80, CD28, CD86, CD40, CD4
